MNXR200359: reaction in the MetaNetX namespace

Reaction: L-histidine (MNXM1107769) + H(+) (MNXM1) + ATP (MNXM3) = diphosphate (MNXM11) + (L-histidyl)adenylate (MNXM1560067)
Mass and charge balanced.
Compounds:
- L-histidine (MNXM1107769; chebi:57595), C6H9N3O2, charge 0, SMILES [NH3+][C@@H](CC1=CNC=N1)C(=O)[O-]
- H(+) (MNXM1; mnx:PROTON), H, charge 1, SMILES [H+]
- ATP (MNXM3; chebi:30616), C10H12N5O13P3, charge -4, SMILES NC1=NC=NC2=C1N=CN2[C@@H]1O[C@H](COP(=O)([O-])OP(=O)([O-])OP(=O)([O-])[O-])[C@@H](O)[C@H]1O
- diphosphate (MNXM11; chebi:33019), HO7P2, charge -3, SMILES [H]OP(=O)([O-])OP(=O)([O-])[O-]
- (L-histidyl)adenylate (MNXM1560067; metacycM:CPD-26469), C16H21N8O8P, charge 0, SMILES NC1=NC=NC2=C1N=CN2[C@@H]1O[C@H](COP(=O)([O-])OC(=O)[C@@H]([NH3+])CC2=CNC=N2)[C@@H](O)[C@H]1O

The same reaction in each source database:
- MetaCyc RXN-23888: L-histidine + ATP + H+ => (L-histidyl)adenylate + diphosphate
